A KEGG ortholog group

[Pathways]
  Lysosome (map04142)

[Diseases]
  Deafness, autosomal dominant (H00604)
  Early infantile epileptic encephalopathy (H00606)
  Polyendocrine-polyneuropathy syndrome (H03047)

[Functional classification]
  KEGG Orthology (KO) > Brite Hierarchies > Protein families: genetic information processing > Membrane trafficking
  Membrane trafficking > Exocytosis > Small GTPases and associated proteins > Rab associated proteins
  Membrane trafficking > Endosome - Lysosome transport > Acidification regulators > Rabconnectin-3 complex
  Membrane trafficking > Endosome - Lysosome transport > Acidification regulators > RAVE complex

The ortholog described above: rabconnectin-3a
KEGG ortholog K24155
Symbol: DMXL, DMX, RAV1

[Genes in model organisms]
  Homo sapiens (human): DMXL1, DMXL2
  Mus musculus (house mouse): Dmxl2, Dmxl1
  Drosophila melanogaster (fruit fly): Rbcn-3A
  Caenorhabditis elegans (nematode): rbc-1
  Saccharomyces cerevisiae (budding yeast): RAV1
  Arabidopsis thaliana (thale cress): AT2G46560
  Rattus norvegicus (rat): Dmxl1, Dmxl2
  Danio rerio (zebrafish): dmxl1, dmxl2
  Schizosaccharomyces pombe (fission yeast): rav1
  Oryza sativa japonica (Japanese rice): 4325848

[Cross-references]
  COG: COG2319

[References]
  Kraemer C et al. Mapping and structure of DMXL1, a human homologue of the DmX gene from Drosophila melanogaster coding for a WD repeat protein. Genomics 64:97-101 (2000) doi:10.1006/geno.1999.6050
  Nagano F et al. Rabconnectin-3, a novel protein that binds both GDP/GTP exchange protein and GTPase-activating protein for Rab3 small G protein family. J Biol Chem 277:9629-32 (2002) doi:10.1074/jbc.C100730200
  Yan Y et al. The vacuolar proton pump, V-ATPase, is required for notch signaling and endosomal trafficking in Drosophila. Dev Cell 17:387-402 (2009) doi:10.1016/j.devcel.2009.07.001
  Smardon AM et al. The RAVE complex is essential for stable assembly of the yeast V-ATPase. J Biol Chem 277:13831-9 (2002) doi:10.1074/jbc.M200682200
